hsa-miR-6883-5p
Mus musculus, miRTarBase

Content: experimentally tested microRNA to target interactions; genes are those of the organism named

Weak evidence from HITS-CLIP聽, PMID 24038734 (1):
- Itga11 (integrin alpha 11)
